Data on one enzyme class from the literature (BRENDA) (part 2 of 2)
Reaction: ethylbenzene + H2O + acceptor = (S)-1-phenylethanol + reduced acceptor
Natural substrates and products in uncultured bacterium: ethylbenzene + H2O + acceptor -> (S)-1-phenylethanol + reduced acceptor (initial step of the degradation pathway from the toxic ethylbenzene to benzoyl-CoA) [Rabus 2002, Kuhner 2005]
Cofactors in uncultured bacterium: iron-sulfur centre [Rabus 2002]; Molybdenum [Kuhner 2005]
Metals and ions in uncultured bacterium: iron-sulfur centre [Rabus 2002]; Molybdenum (bound to enzyme) [Rabus 2002]
Localisation in uncultured bacterium: periplasm [Kuhner 2005]
Subunits in uncultured bacterium: trimer (alpha, beta, gamma, subunits encoded by genes ebdA, ebdB, and ebdC) [Rabus 2002]; trimer (alpha, beta, gamma) [Kuhner 2005]
Cloning in uncultured bacterium: DNA microarray [Kuhner 2005]
Natural substrates and products in Azoarcus sp. EB1: ethylbenzene + H2O + acceptor -> (S)-1-phenylethanol + reduced acceptor (anaerobic degradation of ethylbenzene in bacteria) [Johnson 2001]
Substrates and products in Azoarcus sp. EB1: 3-methyl-2-pentene + molybdopterin -> ? [Johnson 2001]; 4-fluoro-ethylbenzene + molybdopterin -> ? [Johnson 2001]; ethylbenzene + H2O + molybdopterin -> (S)-1-phenylethanol + molybdopterin (reduced form) [Johnson 2001]; ethylidenecyclohexane + molybdopterin -> ? [Johnson 2001]

Enzyme: EC 1.17.99.2: ethylbenzene hydroxylase.
Protein in uncultured bacterium: Azoarcus-like strain EbN1, denitrifying bacterium [Rabus 2002]; Azoarcus-like strain EbN1, denitrifying bacterium, grown with ethylbenzne as sole substrate [Kuhner 2005]
Protein in Azoarcus sp. EB1: EB1 [Johnson 2001]

References:
[Johnson 2001] Johnson, H.A.; Pelletier, D.A.; Spormann, A.M. Isolation and characterisation of anaerobic ethylbenzene dehydrogenase, a novel Mo-Fe-S enzyme (2001), J. Bacteriol., 183, 4536-4542.
[Rabus 2002] Rabus, R.; Kube, M.; Beck, A.; Widdel, F.; Reinhardt, R. Genes involved in the anaerobic degradation of ethylbenzene in a denitrifying bacterium, strain EbN1 (2002), Arch. Microbiol., 178, 506-516.
[Kuhner 2005] Kuhner, S.; Wohlbrand, L.; Fritz, I.; Wruck, W.; Hultschig, C.; Hufnagel, P.; Kube, M.; Reinhardt, R.; Rabus, R. Substrate-dependent regulation of anaerobic degradation pathways for toluene and ethylbenzene in a denitrifying bacterium, strain EbN1 (2005), J. Bacteriol., 187, 1493-1503.